erk and pi-3 kinase are necessary for collagen binding in corneal epithelia
Signed pathway graph from BioCarta. Organism: Homo sapiens.
Genes (14): ARHGAP5, CSK, DIAPH1, GSN, MAP2K1, MAPK1, MAPK3, MLC1, MYLK, PFN1, PLCG1, RHOA, ROCK1, SRC

- PIP2 activates or gives rise to (+) PIP3; IP3; DAG
- IP3 activates or gives rise to (+) Ca2+
- ECM/Integrin-alpha/Integrin-betaTalin/Calpain1/actin/p130cas/FAK/CSK/Paxillin/Vinculin/alpha-actinin activates or gives rise to (+) PI3K; SRC
- ECM/Integrin-alpha/Integrin-betaTalin/Calpain1/actin/p130cas/FAK/CSK/Paxillin/Vinculin/alpha-actinin promotes (+) actin filament polymerization (process)
- SRC activates or gives rise to (+) ARHGAP5
- ARHGAP5 activates or gives rise to (+) RHOA
- RHOA activates or gives rise to (+) ROCK1; DIAPH1
- ROCK1 activates or gives rise to (+) MLC1
- PI3K activates or gives rise to (+) PIP3; MAP2K1
- MAP2K1 activates or gives rise to (+) MAPK3; MAPK1
- MAPK1 activates or gives rise to (+) MYLK
- MAPK1 promotes (+) actin filament stabilization (process)
- MAPK3 activates or gives rise to (+) MYLK
- MAPK3 promotes (+) actin filament stabilization (process)
- MYLK activates or gives rise to (+) MLC1
- MLC1 promotes (+) cell-matrix adhesion (process)
- ECM/Integrin-alpha/Integrin-betaTalin/Calpain1/actin (active1)/p130cas/FAK/CSK/Paxillin/Vinculin/alp promotes (+) cell-matrix adhesion (process); actin filament polymerization (process)
- PIP2/Gelsolin is a complex of GSN, PIP2
- PIP2/Gelsolin promotes (+) actin filament polymerization (process)
- Rho-Kinase Dia/Profilin is a complex of DIAPH1, PFN1
- Rho-Kinase Dia/Profilin promotes (+) actin filament polymerization (process)
- PLCG1 activates or gives rise to (+) DAG